Drug: Penicillin V potassium (USP)
KEGG drug D00497
Also called: Phenoxymethylpenicillin potassium (JAN); Veetids (TN)

Properties
  Formula: C16H17N2O5S. K
  Exact mass: 388.0495
  Mol weight: 388.48

Efficacy
  Antibacterial, Cell wall biosynthesis inhibitor

Targets
  penicillin binding protein

Pathways of the targets
  Peptidoglycan biosynthesis (ko00550)

Class
  Antibacterial
  DG01710  beta-Lactam antibiotic
  DG01713  Penicillin skeleton group
  DG01480  Penicillin
  DG01778  beta-Lactamase sensitive penicillin

Products
  PENICILLIN V POTASSIUM (A-S Medication Solutions), PENICILLIN V POTASSIUM (A-S Medication Solutions), PENICILLIN V POTASSIUM (A-S Medication Solutions), PENICILLIN V POTASSIUM (A-S Medication Solutions), PENICILLIN V POTASSIUM (A-S Medication Solutions), PENICILLIN V POTASSIUM (A-S Medication Solutions), PENICILLIN V POTASSIUM (A-S Medication Solutions), PENICILLIN V POTASSIUM (A-S Medication Solutions), PENICILLIN V POTASSIUM (A-S Medication Solutions), PENICILLIN V POTASSIUM (Aurobindo Pharma Limited), PENICILLIN V POTASSIUM (Bryant Ranch Prepack), PENICILLIN V POTASSIUM (Bryant Ranch Prepack), PENICILLIN V POTASSIUM (Bryant Ranch Prepack), PENICILLIN V POTASSIUM (Bryant Ranch Prepack), PENICILLIN V POTASSIUM (Hikma Pharmaceuticals USA), PENICILLIN V POTASSIUM (NorthStar Rx LLC), PENICILLIN V POTASSIUM (NuCare Pharmaceuticals), PENICILLIN V POTASSIUM (NuCare Pharmaceuticals), PENICILLIN V POTASSIUM (NuCare Pharmaceuticals), PENICILLIN V POTASSIUM (NuCare Pharmaceuticals), PENICILLIN V POTASSIUM (NuCare Pharmaceuticals), PENICILLIN V POTASSIUM (NuCare Pharmaceuticals), PENICILLIN V POTASSIUM (NuCare Pharmaceuticals), PENICILLIN V POTASSIUM (NuCare Pharmaceuticals), PENICILLIN V POTASSIUM (NuCare Pharmaceuticals), PENICILLIN V POTASSIUM (NuCare Pharmaceuticals), PENICILLIN V POTASSIUM (NuCare Pharmaceuticals), PENICILLIN V POTASSIUM (NuCare Pharmaceuticals), PENICILLIN V POTASSIUM (NuCare Pharmaceuticals), PENICILLIN V POTASSIUM (PD-Rx Pharmaceuticals), PENICILLIN V POTASSIUM (PD-Rx Pharmaceuticals), PENICILLIN V POTASSIUM (PD-Rx Pharmaceuticals), PENICILLIN V POTASSIUM (PD-Rx Pharmaceuticals), PENICILLIN V POTASSIUM (PD-Rx Pharmaceuticals), PENICILLIN V POTASSIUM (PD-Rx Pharmaceuticals), PENICILLIN V POTASSIUM (PD-Rx Pharmaceuticals), PENICILLIN V POTASSIUM (PD-Rx Pharmaceuticals), PENICILLIN V POTASSIUM (PD-Rx Pharmaceuticals), PENICILLIN V POTASSIUM (PD-Rx Pharmaceuticals), PENICILLIN V POTASSIUM (PD-Rx Pharmaceuticals), PENICILLIN V POTASSIUM (PD-Rx Pharmaceuticals), PENICILLIN V POTASSIUM (Preferred Pharmaceuticals), PENICILLIN V POTASSIUM (Preferred Pharmaceuticals), PENICILLIN V POTASSIUM (Proficient Rx LP), PENICILLIN V POTASSIUM (Proficient Rx LP), PENICILLIN V POTASSIUM (Proficient Rx LP), PENICILLIN V POTASSIUM (Proficient Rx LP), PENICILLIN V POTASSIUM (QPharma), PENICILLIN V POTASSIUM (REMEDYREPACK), PENICILLIN V POTASSIUM (REMEDYREPACK), PENICILLIN V POTASSIUM (REMEDYREPACK), PENICILLIN V POTASSIUM (REMEDYREPACK), PENICILLIN V POTASSIUM (Rising Health), PENICILLIN V POTASSIUM (Teva Pharmaceuticals USA)

Classification
  Anatomical Therapeutic Chemical (ATC) classification > J ANTIINFECTIVES FOR SYSTEMIC USE > J01 ANTIBACTERIALS FOR SYSTEMIC USE > J01C BETA-LACTAM ANTIBACTERIALS, PENICILLINS > J01CE Beta-lactamase sensitive penicillins > J01CE02 Phenoxymethylpenicillin
  USP drug classification > Antibacterials > Beta-lactam, Penicillins > Penicillin V
  Drug groups > Antibacterial > DG01710  beta-Lactam antibiotic > DG01713  Penicillin skeleton group > DG01480  Penicillin > DG00535  Phenoxymethylpenicillin
  Drug groups > Antibacterial > DG01778  beta-Lactamase sensitive penicillin > DG00535  Phenoxymethylpenicillin
  Drug classes > Antibacterial > DG01480  Penicillin
  Antimicrobials > Antibacterials > Cell wall biosynthesis inhibitor, beta-lactam > beta-Lactamase sensitive penicillin

Comment
  ATC code: J01CE02
  Chemical structure group: DG00535
  Product (DG00535): D00497<US>

Cross-references
  CAS: 132-98-9
  PubChem: 7847563
  ChEBI: 7967
  LigandBox: D00497
  NIKKAJI: J5.580H
